MNXR198464: reaction in the MetaNetX namespace

Reaction: N-[(3R)-8-[(2E)-but-2-enoyl]-6-(5,6-dihydropyridin-2-yl)-2-oxo-4,8-dihydro-3H-1,5-oxathiocin-3-yl]acetamide (MNXM1372348) + a reduced two electron carrier (MNXM36) + H2O (WATER) = N-[(3R)-6-(5,6-dihydropyridin-2-yl)-7-hydroxy-8-[(2E)-1-hydroxybut-2-en-1-yl]-2-oxo-1,5-oxathiocan-3-yl]acetamide (MNXM818435) + Acceptor (MNXM8975)
Not balanced or not checked.
Compounds:
- N-[(3R)-8-[(2E)-but-2-enoyl]-6-(5,6-dihydropyridin-2-yl)-2-oxo-4,8-dihydro-3H-1,5-oxathiocin-3-yl]acetamide (MNXM1372348; seedM:cpd34532), C17H20N2O4S, charge 0, SMILES C/C=C/C(=O)C1=CC(C2=NCCC=C2)SC[C@H](NC(C)=O)C(=O)O1
- a reduced two electron carrier (MNXM36; metacycM:Donor-H2), H4*, charge 0, SMILES [H][*]([H])([H])[H]
- H2O (WATER; mnx:WATER), H2O, charge 0, SMILES [H]O[H]
- N-[(3R)-6-(5,6-dihydropyridin-2-yl)-7-hydroxy-8-[(2E)-1-hydroxybut-2-en-1-yl]-2-oxo-1,5-oxathiocan-3-yl]acetamide (MNXM818435; metacycM:CPD-19923), C17H24N2O5S, charge 0, SMILES C/C=C/C(O)C1OC(=O)[C@@H](NC(C)=O)CSC(C2=NCCC=C2)C1O
- Acceptor (MNXM8975; keggC:C00028)

The same reaction in each source database:
- ModelSEED rxn47965: Acceptor + N-[(3R)-6-(5,6-dihydropyridin-2-yl)-7-hydroxy-8-[(2E)-1-hydroxybut-2-en-1-yl]-2-oxo-1,5-oxathiocan-3-yl]acetamide = H2O + Donor-H2 + N-[(3R)-8-[(2E)-but-2-enoyl]-6-(5,6-dihydropyridin-2-yl)-2-oxo-4,8-dihydro-3H-1,5-oxathiocin-3-yl]acetamide
